Candidate Homo sapiens genes, from OCR of the figure and alias matching: NLRP3, TLR1, TLR3, TLR4, TLR5, TLR6, TLR8, TLR9, TLR2, TLR7, TLR10

Caption: Potential therapeutic targets for macrophage polarization in CKD. Macrophages demonstrate diverse functional phenotypes with two extreme M1 (pro-inflammatory) and M2 (anti-inflammatory) polarization states in response to renal inflammation, injury, repair and fibrosis, which implies that reduction of M1 polarization and induction of M2 polarization could be a promising therapeutic avenue for treatment of CKD. To reduce M1 polarization, inhibitors of TLRs and NLRP3 inflammasomes are promising therapeutic targets in addition to inhibition of macrophage recruitment, proliferation, and transition to myofibroblasts. Some of these agents are currently in Phase II or III trials []. To induce M2 polarization, ex vivo IL-4/M-CSF injection, endotoxin precondition in sepsis injured mice, and induction of M1 to M2 switch have been described []. However, roles of M2 macrophages in renal anti- versus pro-fibrotic pathology is controversial. Bardoxolone methyl, an activator of the Nrf2 pathway and an inhibitor of the NF-κB pathway, has been evaluated in phase I to III clinical trials for a variety of human diseases including CKD (www.clinicaltrials.gov)
Paper: Macrophage polarization in innate immune responses contributing to pathogenesis of chronic kidney disease. Hewang Lee, et al. BMC Nephrol. 2020;21:270. PMC7358194, F4
Pathway figure: Therapeutic targets for macrophage polarization in CKD
